Pathway: 1-deoxy-D-xylulose 5-phosphate biosynthesis
Organism: Acidovorax ebreus (strain TPSY) (Diaphorobacter sp. (strain TPSY))

Class: Metabolic intermediate biosynthesis

Sub-pathway: 1-deoxy-D-xylulose 5-phosphate from D-glyceraldehyde 3-phosphate and pyruvate
Step 1 of 1: 1-deoxy-D-xylulose-5-phosphate synthase, gene dxs (Dtpsy_0956), UniProt B9MEU8, EC 2.2.1.7
  D-glyceraldehyde 3-phosphate + pyruvate + H(+) = 1-deoxy-D-xylulose 5-phosphate + CO2 [RHEA:12605]
  Cofactors: Mg(2+), thiamine diphosphate
  Function: Catalyzes the acyloin condensation reaction between C atoms 2 and 3 of pyruvate and glyceraldehyde 3-phosphate to yield 1-deoxy-D-xylulose-5-phosphate (DXP).
  Evidence for the pathway: by sequence model
